Pathway figure: Molecular targets in Nrf2/phase II enzymes pathway modulated by PEITC and SFN
Paper: Molecular Targets of Dietary Phenethyl Isothiocyanate and Sulforaphane for Cancer Chemoprevention. Ka Lung Cheung, et al. AAPS J. 2010 Mar;12(1):87-97. PMC2811646, Fig. 3
Text mining of the figure suggests these Homo sapiens genes: SFN, KEAP1, MAF, GSTM1, UGT1A1

Caption: Molecular targets in Nrf2/phase II enzymes pathway modulated by PEITC and SFN. In unstimulated cells, Keap 1 sequesters Nrf2 and bridges it to Cul-3-dependent ubiquitinase for ubiquitination. The ubiquitinated Nrf2 is then targeted for proteosomal degradation. Both PEITC and SFN can activate Nrf2, although through different mechanisms. PEITC activates Nrf2 through activation of MAPK pathway while SFN modifies thiol group of Keap1 and releases Nrf2 from Keap1 binding
